Reaction: AH2 + 3 sulfite = trithionate + A + 3 H2O
Not balanced or not checked.
Compounds:
- AH2 (MNXM1102421; seedM:cpd11610)
- sulfite (MNXM726339; chebi:17359), O3S, charge -2, SMILES O=S([O-])[O-]
- trithionate (MNXM1871; chebi:15987), O6S3, charge -2, SMILES O=S(=O)([O-])SS(=O)(=O)[O-]
- A (MNXM35; chebi:13193), H4*, charge 0, SMILES [H][*]([H])([H])[H]
- H2O (WATER; mnx:WATER), H2O, charge 0, SMILES [H]O[H]

The same reaction in each source database:
- ModelSEED: 3 H2O + Trithionate + A = 3 Sulfite + AH2

Names: Trithionate: (acceptor) oxidoreductase; R00295; trithionate: (acceptor) oxidoreductase
EC numbers: 1.8.99.3 (Transferred entry: 1.8.99.5)
Source identifiers: ModelSEED rxn05802
MetaNetX MNXR190041
